Reactions with no subsystem in Actinobacillus succinogenes (part 2 of 5)
Subsystem of Pereira2018 - Genome-scale metabolic model for Actinobacillus succinogenes 130Z (BioModels MODEL1804130001), a genome-scale metabolic model of Actinobacillus succinogenes. It holds 652 reactions and 535 genes.

119. 1-(2-Carboxyphenylamino)-1-deoxy-D-ribulose-5-phosphate carboxy-lyase(cyclizing) (IGPS), EC 4.1.1.48
   1-(2-Carboxyphenylamino)-1-deoxy-D-ribulose 5-phosphate -> H2O + Indoleglycerol phosphate + CO2  (cytosol)
   Genes: Asuc_1269

120. L-serine hydro-lyase [adding 1-C-(indol-3-yl)glycerol 3-phosphate (TRPS1), EC 4.2.1.20
   L-Serine + Indoleglycerol phosphate -> H2O + D-Glyceraldehyde 3-phosphate + L-Tryptophan  (cytosol)
   Genes: Asuc_1478 or Asuc_1479

121. D-glyceraldehyde-3-phosphate:NAD+ oxidoreductase (phosphorylating) (GAPD), EC 1.2.1.12
   Orthophosphate + D-Glyceraldehyde 3-phosphate + NAD+ <-> NADH + 3-Phospho-D-glyceroyl phosphate + H+  (cytosol)
   Genes: Asuc_1027

122. ATP:3-phospho-D-glycerate 1-phosphotransferase (PGK), EC 2.7.2.3
   ATP + 3-Phospho-D-glycerate <-> 3-Phospho-D-glyceroyl phosphate + ADP  (cytosol)
   Genes: Asuc_0535

123. sedoheptulose-7-phosphate:D-glyceraldehyde-3-phosphate glyceronetransferase (TALA), EC 2.2.1.2
   D-Glyceraldehyde 3-phosphate + Sedoheptulose 7-phosphate <-> D-Fructose 6-phosphate + D-Erythrose 4-phosphate  (cytosol)
   Genes: Asuc_0582

124. D-sorbitol-6-phosphate:NAD 2-oxidoreductase (SBTPD), EC 1.1.1.140
   Sorbitol 6-phosphate + NAD+ <-> NADH + D-Fructose 6-phosphate + H+  (cytosol)
   Genes: Asuc_0437

125. L-glutamine:D-fructose-6-phosphate isomerase (deaminating) (GF6PTA), EC 2.6.1.16
   D-Fructose 6-phosphate + L-Glutamine <-> L-Glutamate + D-Glucosamine 6-phosphate  (cytosol)
   Genes: Asuc_0749

126. D-Glucosamine 1-phosphate 1,6-phosphomutase (PGAMT), EC 5.4.2.10
   alpha-D-Glucosamine 1-phosphate <-> D-Glucosamine 6-phosphate  (cytosol)
   Genes: Asuc_1422

127. 10-Formyltetrahydrofolate:L-glutamate ligase (ADP-forming) (FPGLUSYN), EC 6.3.2.17
   L-Glutamate + 10-Formyltetrahydrofolate + ATP -> 10-Formyltetrahydrofolyl L-glutamate + ADP + Orthophosphate  (cytosol)
   Genes: Asuc_1382

128. L-Isoleucine:2-oxoglutarate aminotransferase (ILETA), EC 2.6.1.42
   2-Oxoglutarate + L-Isoleucine <-> L-Glutamate + 3-Methyl-2-oxopentanoate  (cytosol)
   Genes: Asuc_1698

129. L-Alanine:2-oxoglutarate aminotransferase (ALAT), EC 2.6.1.2
   2-Oxoglutarate + L-Alanine <-> L-Glutamate + Pyruvate  (cytosol)
   Genes: Asuc_0783

130. L-Leucine:2-oxoglutarate aminotransferase (LEUTAi), EC 2.6.1.42
   2-Oxoglutarate + L-Leucine <-> L-Glutamate + 4-Methyl-2-oxopentanoate  (cytosol)
   Genes: Asuc_1698

131. (2R,3S)-3-isopropylmalate:NAD+ oxidoreductase (IPMALDH), EC 1.1.1.85
   NAD+ + (2R,3S)-3-Isopropylmalate <-> NADH + CO2 + H+ + 4-Methyl-2-oxopentanoate  (cytosol)
   Genes: Asuc_1908

132. L-Phenylalanine:2-oxoglutarate aminotransferase (PHETA1), EC 2.6.1.1, 2.6.1.9
   L-Phenylalanine + 2-Oxoglutarate <-> L-Glutamate + Phenylpyruvate  (cytosol)
   Genes: Asuc_1574 or (Asuc_0633 or Asuc_0923)

133. UDP-2-acetamido-3-amino-2,3-dideoxy-alpha-D-glucuronate:2-oxoglutarate aminotransferase (UACTDHAT), EC 2.6.1.98
   L-Glutamate + UDP-2-acetamido-2-deoxy-alpha-D-ribo-hex-3-uluronate <-> UDP-2-acetamido-3-amino-2,3-dideoxy-alpha-D-glucuronate + 2-Oxoglutarate  (cytosol)
   Genes: Asuc_0108

134. N-Succinyl-L-2,6-diaminoheptanedioate:2-oxoglutarate amino-transferase (SDPTA), EC 2.6.1.17
   2-Oxoglutarate + N-Succinyl-LL-2,6-diaminoheptanedioate <-> L-Glutamate + N-Succinyl-2-L-amino-6-oxoheptanedioate  (cytosol)
   Genes: Asuc_0913

135. (5-Glutamyl)-peptide:amino-acid 5-glutamyltransferase (GGMT2), EC 2.3.2.2
   L-Glutamate + 3-Cyano-L-alanine <-> H2O + gamma-Glutamyl-beta-cyanoalanine  (cytosol)
   Genes: Asuc_1161

136. (5-Glutamyl)-peptideamino-acid 5-glutamyltransferase (GGMT1), EC 2.3.2.2
   L-Glutamate + 3-Cyano-L-alanine <-> gamma-Glutamyl-beta-aminopropiononitrile + H2O + CO2  (cytosol)
   Genes: Asuc_1161

137. ATP:L-glutamate 5-phosphotransferase (GLU5K), EC 2.7.2.11
   L-Glutamate + ATP -> ADP + L-Glutamyl 5-phosphate  (cytosol)
   Genes: Asuc_0717

138. L-glutamate-5-semialdehyde:NADP+ 5-oxidoreductase (phosphorylating) (G5SD), EC 1.2.1.41
   NADPH + L-Glutamyl 5-phosphate + H+ -> L-Glutamate 5-semialdehyde + NADP+ + Orthophosphate  (cytosol)
   Genes: Asuc_0931

139. L-Glutamate 5-semialdehyde <=> (S)-1-Pyrroline-5-carboxylate + H2O (G5SADs)
   L-Glutamate 5-semialdehyde <-> (S)-1-Pyrroline-5-carboxylate + H2O  (cytosol)

140. L-Proline:NAD+ 5-oxidoreductase (P5CRx), EC 1.5.1.2
   NADH + (S)-1-Pyrroline-5-carboxylate + H+ -> L-Proline + NAD+  (cytosol)
   Genes: Asuc_1764

141. Protein
   0.40834 L-Glutamate + 0.44393 L-Serine + 0.43119 L-Asparagine + 0.41617 L-Proline + 1.78648 Glycine + 0.27463 L-Phenylalanine + 0.50404 L-Threonine + 0.14733 L-Methionine + 0.76211 L-Valine + 0.14094 L-Histidine + 0.53462 L-Lysine + 43.24 ATP + 0.15327 L-Cysteine + 1.48319 L-Alanine + 0.05663 L-Tryptophan + 33.19 H2O + 0.42752 L-Aspartate + 0.15082 L-Tyrosine + 0.48144 L-Isoleucine + 0.41146 L-Glutamine + 0.28129 L-Arginine + 0.76082 L-Leucine -> 43.24 ADP + 43.24 Orthophosphate + PROTEIN + 43.24 H+  (cytosol)

142. L-Proline:NADP+ 5-oxidoreductase (P5CR), EC 1.5.1.2
   NADPH + (S)-1-Pyrroline-5-carboxylate + H+ -> L-Proline + NADP+  (cytosol)
   Genes: Asuc_1764

143. L-Aspartate:2-oxoglutarate aminotransferase (ASPTA), EC 2.6.1.1
   L-Aspartate + 2-Oxoglutarate <-> L-Glutamate + Oxaloacetate  (cytosol)
   Genes: Asuc_1574

144. GLUTRRS
   L-Glutamate + NADPH + ATP + H+ -> AMP + Diphosphate + NADP+ + (S)-4-Amino-5-oxopentanoate  (cytosol)
   Genes: Asuc_1116 or Asuc_0555

145. (S)-4-Amino-5-oxopentanoate 4,5-aminomutase (G1SAT), EC 5.4.3.8
   (S)-4-Amino-5-oxopentanoate -> 5-Aminolevulinate  (cytosol)
   Genes: Asuc_1761

146. 5-aminolevulinate hydro-lyase (adding 5-aminolevulinate and cyclizing (PPBNGS), EC 4.2.1.24
   2 5-Aminolevulinate -> 2 H2O + Porphobilinogen  (cytosol)
   Genes: Asuc_0667

147. porphobilinogen:(4-[2-carboxyethyl]-3-[carboxymethyl]pyrrol-2-yl)methyltransferase (hydrolysing) (HMBS), EC 2.5.1.61
   H2O + 4 Porphobilinogen -> 4 NH4+ + Hydroxymethylbilane  (cytosol)
   Genes: Asuc_0356

148. Hydroxymethylbilane hydro-lyase(cyclizing) (UPP3S), EC 4.2.1.75
   Hydroxymethylbilane <-> Uroporphyrinogen III + H2O  (cytosol)
   Genes: Asuc_0355

149. S-adenosyl-L-methionine:uroporphyrin-III C-methyltransferase (UPP3MT), EC 2.1.1.107
   Uroporphyrinogen III + 2 S-Adenosyl-L-methionine <-> 2 S-Adenosyl-L-homocysteine + Precorrin 2  (cytosol)
   Genes: Asuc_1691

150. S-Adenosyl-L-methionine:L-homocysteine S-methyltransferase (HCYSMT), EC 2.1.1.10
   S-Adenosyl-L-methionine + Homocysteine <-> L-Methionine + S-Adenosyl-L-homocysteine  (cytosol)
   Genes: Asuc_1415

151. coproporphyrinogen-III:S-adenosyl-L-methionine oxidoreductase(decarboxylating) (CPPPGO2), EC 1.3.99.22
   2 S-Adenosyl-L-methionine + Coproporphyrinogen III <-> Protoporphyrinogen IX + 2 L-Methionine + 2 5'-Deoxyadenosine + 2 CO2  (cytosol)
   Genes: Asuc_1871 or Asuc_0382

152. Formate acetyltransferase-glycine dihydroflavodoxin:S-adenosyl-L-methionine oxidoreductase (S-adenosyl-L-methionine cleaving) (DHFLVXD), EC 1.97.1.4
   [Formate C-acetyltransferase]-glycine + Dihydroflavodoxin + S-Adenosyl-L-methionine <-> [Formate C-acetyltransferase]-glycin-2-yl radical + L-Methionine + 5'-Deoxyadenosine + Flavodoxin semiquinone  (cytosol)
   Genes: Asuc_0567

153. ATP:L-methionine S-adenosyltransferase (METAT), EC 2.5.1.6
   L-Methionine + H2O + ATP -> Diphosphate + Orthophosphate + S-Adenosyl-L-methionine  (cytosol)
   Genes: Asuc_0835

154. S-adenosyl-L-methionine carboxy-lyase [(5-deoxy-5-adenosyl)(3-aminopropyl)methylsulfonium-forming] (AMDC)
   S-Adenosyl-L-methionine + H+ -> S-Adenosylmethioninamine + CO2  (cytosol)

155. S-adenosylmethioninamine:putrescine 3-aminopropyltransferase (SPS)
   S-Adenosylmethioninamine + Putrescine -> Spermidine + 5'-Methylthioadenosine  (cytosol)

156. Methylthioadenosine methylthioribohydrolase (MTAN), EC 3.2.2.9
   H2O + 5'-Methylthioadenosine -> Adenine + 5-Methylthio-D-ribose  (cytosol)
   Genes: Asuc_1510

157. Adenosine:phosphate alpha-D-ribosyltransferase (PUNP1), EC 2.4.2.1
   Orthophosphate + Adenosine <-> Adenine + alpha-D-Ribose 1-phosphate  (cytosol)
   Genes: Asuc_0624

158. uridine:phosphate alpha-D-ribosyltransferase (PYNP2r), EC 2.4.2.3
   Uridine + Orthophosphate <-> Uracil + alpha-D-Ribose 1-phosphate  (cytosol)
   Genes: Asuc_0427

159. Xanthosine:orthophosphate ribosyltransferase (PUNP7), EC 2.4.2.1
   Xanthosine + Orthophosphate <-> Xanthine + alpha-D-Ribose 1-phosphate  (cytosol)
   Genes: Asuc_0624

160. D-Ribose 1,5-phosphomutase (PPM), EC 5.4.2.7
   alpha-D-Ribose 1-phosphate <-> alpha-D-Ribose 5-phosphate  (cytosol)
   Genes: Asuc_0625

161. D-ribose-5-phosphate aldose-ketose-isomerase (RPI), EC 5.3.1.6
   alpha-D-Ribose 5-phosphate <-> D-Ribulose 5-phosphate  (cytosol)
   Genes: ((Asuc_1597 or Asuc_1580) or Asuc_1870) or Asuc_1473

162. D-ribulose 5-phosphate formate-lyase (L-3,4-dihydroxybutan-2-one 4-phosphate-forming) (DB4PS), EC 4.1.99.12
   D-Ribulose 5-phosphate -> L-3,4-Dihydroxybutan-2-one 4-phosphate + Formate  (cytosol)
   Genes: Asuc_0177 or Asuc_0488

163. 5-amino-6-(D-ribitylamino)uracil butanedionetransferase (RBFSa), EC 2.5.1.78
   5-Amino-6-(1-D-ribitylamino)uracil + L-3,4-Dihydroxybutan-2-one 4-phosphate -> 2 H2O + Orthophosphate + 6,7-Dimethyl-8-(D-ribityl)lumazine  (cytosol)
   Genes: Asuc_1488

164. 6,7-Dimethyl-8-(1-D-ribityl)lumazine:6,7-dimethyl-8-(1-D-ribityl)lumazine 2,3-butanediyltransferase (RBFSb), EC 2.5.1.9
   2 6,7-Dimethyl-8-(D-ribityl)lumazine -> Riboflavin + 5-Amino-6-(1-D-ribitylamino)uracil  (cytosol)
   Genes: Asuc_1175

165. 5-amino-6-(5-phospho-D-ribitylamino)uracil phosphohydrolase (PMDPHT), EC 3.1.3.-, 3.1.3.104
   H2O + 5-Amino-6-(5'-phospho-D-ribitylamino)uracil <-> Orthophosphate + 5-Amino-6-(1-D-ribitylamino)uracil  (cytosol)

166. ATP:riboflavin 5'-phosphotransferase (RBFK), EC 2.7.1.26
   Riboflavin + ATP -> ADP + FMN  (cytosol)
   Genes: Asuc_1877

167. ATP:FMN adenylyltransferase (FMNAT), EC 2.7.7.2
   FMN + ATP -> Diphosphate + FAD  (cytosol)
   Genes: Asuc_1877

168. glycinamide ribonucleotide transformylase (GART), EC 2.1.2.-
   5'-Phosphoribosylglycinamide + Formate + ATP -> 5'-Phosphoribosyl-N-formylglycinamide + ADP + Orthophosphate  (cytosol)
   Genes: Asuc_0686

169. Acetyl-CoA:formate C-acetyltransferase (PFL), EC 2.3.1.54
   Acetyl-CoA + Formate <-> CoA + Pyruvate  (cytosol)
   Genes: Asuc_0207

170. L-Cysteine hydrogen-sulfide-lyase (deaminating (CYSDS), EC 4.4.1.8, 4.4.1.1
   H2O + L-Cysteine <-> NH4+ + Pyruvate + Hydrogen sulfide  (cytosol)
   Genes: Asuc_2108 or Asuc_1135

171. pyruvate:2-oxobutanoate acetaldehydetransferase (decarboxylating) (ACHBS), EC 2.2.1.6
   2-Oxobutanoate + Pyruvate <-> 2-Aceto-2-hydroxybutanoate + CO2  (cytosol)
   Genes: (Asuc_0413 or Asuc_1039) or Asuc_1040

172. (S)-2-Aceto-2-hydroxybutanoate:NADP+ oxidoreductase (isomerizing) (KARA2), EC 1.1.1.86
   2-Aceto-2-hydroxybutanoate <-> (R)-3-Hydroxy-3-methyl-2-oxopentanoate  (cytosol)
   Genes: Asuc_0563

173. (R)-2,3-Dihydroxy-3-methylpentanoate:NADP+ oxidoreductase (isomerizing) (KARA3), EC 1.1.1.86
   2,3-Dihydroxy-3-methylpentanoate + NADP+ <-> NADPH + H+ + (R)-3-Hydroxy-3-methyl-2-oxopentanoate  (cytosol)
   Genes: Asuc_0563

174. 4-hydroxy-2-oxoglutarate glyoxylate-lyase (pyruvate-forming) (4HOGA), EC 4.1.3.16
   D-4-Hydroxy-2-oxoglutarate <-> Glyoxylate + Pyruvate  (cytosol)
   Genes: (Asuc_0152 or Asuc_1471) or Asuc_0374

175. glycolate:NADP+ oxidoreductase (GLYCLTDy), EC 1.1.1.79
   NADPH + Glyoxylate + H+ -> Glycolate + NADP+  (cytosol)
   Genes: Asuc_1168 or Asuc_0552

176. pyruvate:pyruvate acetaldehydetransferase (decarboxylating) (ACLS), EC 2.2.1.6
   2 Pyruvate -> (S)-2-Acetolactate + CO2  (cytosol)
   Genes: (Asuc_0413 or Asuc_1039) or Asuc_1040

177. 2,3-Dihydroxy-3-methylbutanoate:NADP+ oxidoreductase (isomerizing) (KARA1), EC 1.1.1.86
   NADPH + (S)-2-Acetolactate + H+ <-> 2,3-Dihydroxy-3-methylbutanoate + NADP+  (cytosol)
   Genes: Asuc_0563

178. 2,3-Dihydroxy-3-methylbutanoate hydro-lyase (DHAD1), EC 4.2.1.9
   2,3-Dihydroxy-3-methylbutanoate -> H2O + 3-Methyl-2-oxobutanoic acid  (cytosol)
   Genes: Asuc_0415

179. acetyl-CoA:3-methyl-2-oxobutanoate C-acetyltransferase (thioester-hydrolysing, carboxymethyl-forming) (IPPS), EC 2.3.3.13
   Acetyl-CoA + H2O + 3-Methyl-2-oxobutanoic acid -> alpha-Isopropylmalate + CoA  (cytosol)
   Genes: Asuc_1907

180. (2R,3S)-3-isopropylmalate hydro-lyase (2-isopropylmaleate-forming) (3IPMALDH), EC 4.2.1.33
   (2R,3S)-3-Isopropylmalate <-> alpha-Isopropylmalate  (cytosol)
   Genes: Asuc_1909 or Asuc_1910

181. L-Valine:2-oxoglutarate aminotransferase (VALTA), EC 2.6.1.42
   2-Oxoglutarate + L-Valine <-> L-Glutamate + 3-Methyl-2-oxobutanoic acid  (cytosol)
   Genes: Asuc_1698

182. N2-Acetyl-L-ornithine:2-oxoglutarate aminotransferase (ACOTA), EC 2.6.1.11
   N-Acetylornithine + 2-Oxoglutarate <-> L-Glutamate + N-Acetyl-L-glutamate 5-semialdehyde  (cytosol)
   Genes: Asuc_0913

183. L-Glutamate:NADP+ oxidoreductase (deaminating) (GLUDy), EC 1.4.1.4
   L-Glutamate + H2O + NADP+ <-> NH4+ + NADPH + 2-Oxoglutarate + H+  (cytosol)
   Genes: Asuc_0375

184. 2-oxoglutarate:[dihydrolipoyllysine-residue succinyltransferase]-lipoyllysine 2-oxidoreductase (decarboxylating, acceptor-succinylating) (AKGDHE1), EC 1.2.4.2
   2-Oxoglutarate + Enzyme N6-(lipoyl)lysine <-> [Dihydrolipoyllysine-residue succinyltransferase] S-succinyldihydrolipoyllysine + CO2  (cytosol)
   Genes: Asuc_1567

185. succinyl-CoA:enzyme N6-(dihydrolipoyl)lysine S-succinyltransferase (AKGDH), EC 2.3.1.61
   Enzyme N6-(dihydrolipoyl)lysine + Succinyl-CoA <-> [Dihydrolipoyllysine-residue succinyltransferase] S-succinyldihydrolipoyllysine + CoA  (cytosol)
   Genes: Asuc_1566

186. 3-Phosphoserine:2-oxoglutarate aminotransferase (PSERT), EC 2.6.1.52
   O-Phospho-L-serine + 2-Oxoglutarate <-> L-Glutamate + 3-Phosphonooxypyruvate  (cytosol)
   Genes: Asuc_0922

187. 3-Phospho-D-glycerate:NAD+ 2-oxidoreductase (PGCD), EC 1.1.1.95
   3-Phospho-D-glycerate + NAD+ <-> NADH + 3-Phosphonooxypyruvate + H+  (cytosol)
   Genes: Asuc_1869

188. L-Glutamate:ammonia ligase (ADP-forming) (GLNS), EC 6.3.1.2
   L-Glutamate + NH4+ + ATP -> ADP + Orthophosphate + L-Glutamine  (cytosol)
   Genes: Asuc_0166

189. chorismate:L-glutamine aminotransferase (ADCS_)
   Chorismate + L-Glutamine <-> L-Glutamate + 4-Amino-4-deoxychorismate  (cytosol)

190. 4-amino-4-deoxychorismate pyruvate-lyase (ADCL), EC 4.1.3.38
   4-Amino-4-deoxychorismate -> 4-Aminobenzoate + Pyruvate  (cytosol)
   Genes: Asuc_1868

191. 2-amino-4-hydroxy-6-hydroxymethyl-7,8-dihydropteridine-diphosphate:4-aminobenzoate 2-amino-4-hydroxydihydropteridine-6-methenyltransferase (DHPS2), EC 2.5.1.15
   2-Amino-7,8-dihydro-4-hydroxy-6-(diphosphooxymethyl)pteridine + 4-Aminobenzoate -> Diphosphate + Dihydropteroate  (cytosol)
   Genes: Asuc_1423

192. 2-Dehydro-3-deoxy-L-rhamnonate <=> (S)-Lactaldehyde + Pyruvate (KTRHMALD)
   2-Dehydro-3-deoxy-L-rhamnonate <-> (S)-Lactaldehyde + Pyruvate  (cytosol)
   Genes: Asuc_1651

193. 2-Hydroxy-3-oxopropanoate + Pyruvate <=> 2-Dehydro-3-deoxy-D-glucarate (DDGLUCAL2), EC 4.1.2.20
   2-Hydroxy-3-oxopropanoate + Pyruvate <-> 2-Dehydro-3-deoxy-D-glucarate  (cytosol)
   Genes: Asuc_1859

194. 5-Dehydro-4-deoxy-D-glucarate tartronate-semialdehyde-lyase (DDGLUCAL1), EC 4.1.2.20
   5-Dehydro-4-deoxy-D-glucarate <-> 2-Hydroxy-3-oxopropanoate + Pyruvate  (cytosol)
   Genes: Asuc_1859

195. (R)-Glycerate:NAD+ oxidoreductase (TRSARr), EC 1.1.1.60
   NADH + 2-Hydroxy-3-oxopropanoate + H+ -> D-Glycerate + NAD+  (cytosol)
   Genes: Asuc_1858

196. D-Glyceraldehyde:NAD+ oxidoreductase (ALHD2), EC 1.2.1.3
   D-Glyceraldehyde + H2O + NAD+ <-> NADH + D-Glycerate + H+  (cytosol)
   Genes: Asuc_1065

197. ATP:(R)-glycerate 3-phosphotransferase (GLYCK), EC 2.7.1.31
   D-Glycerate + ATP -> ADP + 3-Phospho-D-glycerate  (cytosol)
   Genes: Asuc_1857

198. D-phosphoglycerate 2,3-phosphomutase (PGM), EC 5.4.2.11
   2-Phospho-D-glycerate <-> 3-Phospho-D-glycerate  (cytosol)
   Genes: Asuc_0572

199. (R)-Glycerate:NADP+ oxidoreductase (TRSARy), EC 1.1.1.60
   NADPH + 2-Hydroxy-3-oxopropanoate + H+ -> D-Glycerate + NADP+  (cytosol)
   Genes: Asuc_1858

200. hydroxypyruvate aldose-ketose-isomerase (HPYRI), EC 5.3.1.22
   Hydroxypyruvate <-> 2-Hydroxy-3-oxopropanoate  (cytosol)
   Genes: Asuc_0120

201. (R)-Lactate:NAD+ oxidoreductase (LDH_D), EC 1.1.1.28
   (R)-Lactate + NAD+ <-> NADH + H+ + Pyruvate  (cytosol)
   Genes: Asuc_0005

202. 1-Deoxy-D-xylulose-5-phosphate pyruvate-lyase (carboxylating) (DXPS), EC 2.2.1.7
   D-Glyceraldehyde 3-phosphate + Pyruvate -> 1-Deoxy-D-xylulose 5-phosphate + CO2  (cytosol)
   Genes: Asuc_0170 or Asuc_1372

203. 1-Deoxy-D-xylulose-5-phosphate isomeroreductase (DXPRIi), EC 1.1.1.267
   NADP+ + 2-C-Methyl-D-erythritol 4-phosphate <-> 1-Deoxy-D-xylulose 5-phosphate + NADPH + H+  (cytosol)
   Genes: Asuc_0657

204. L-aspartate-4-semialdehyde hydro-lyase [adding pyruvate and cyclizing (DAPA), EC 4.3.3.7
   L-Aspartate 4-semialdehyde + Pyruvate -> (2S,4S)-4-Hydroxy-2,3,4,5-tetrahydrodipicolinate + H2O  (cytosol)
   Genes: Asuc_0017

205. 2,3,4,5-tetrahydrodipicolinate:NAD+ 4-oxidoreductase (4HTHPRx), EC 1.17.1.8
   NADH + (2S,4S)-4-Hydroxy-2,3,4,5-tetrahydrodipicolinate + H+ -> H2O + NAD+ + 2,3,4,5-Tetrahydrodipicolinate  (cytosol)
   Genes: Asuc_1483

206. Succinyl-CoA:2,3,4,5-tetrahydropyridine-2,6-dicarboxylate N-succinyltransferase (THDPS), EC 2.3.1.117
   H2O + 2,3,4,5-Tetrahydrodipicolinate + Succinyl-CoA <-> CoA + N-Succinyl-2-L-amino-6-oxoheptanedioate  (cytosol)
   Genes: Asuc_1388

207. 2,3,4,5-tetrahydrodipicolinate:NADP+ 4-oxidoreductase (4HTHPRy), EC 1.17.1.8
   NADPH + (2S,4S)-4-Hydroxy-2,3,4,5-tetrahydrodipicolinate + H+ -> H2O + NADP+ + 2,3,4,5-Tetrahydrodipicolinate  (cytosol)
   Genes: Asuc_1483

208. L-tyrosine:2-oxoglutarate aminotransferase (TYRTA), EC 2.6.1.9
   2-Oxoglutarate + L-Tyrosine <-> L-Glutamate + 3-(4-Hydroxyphenyl)pyruvate  (cytosol)
   Genes: Asuc_0633 or Asuc_0923

209. glutamate racemase (GLUR), EC 5.1.1.3
   L-Glutamate <-> D-Glutamate  (cytosol)
   Genes: Asuc_0854

210. UDP-N-acetylmuramoyl-L-alanine:D-glutamate ligase(ADP-forming) (UAMAGS), EC 6.3.2.9
   UDP-N-acetylmuramoyl-L-alanine + D-Glutamate + ATP -> UDP-N-acetylmuramoyl-L-alanyl-D-glutamate + ADP + Orthophosphate  (cytosol)
   Genes: Asuc_1934

211. UDP-N-acetylmuramoyl-L-alanyl-D-glutamate:(L)-meso-2,6-diaminoheptanedioate gamma-ligase (ADP-forming) (UAAGDS), EC 6.3.2.13
   meso-2,6-Diaminoheptanedioate + UDP-N-acetylmuramoyl-L-alanyl-D-glutamate + ATP -> ADP + UDP-N-acetylmuramoyl-L-alanyl-D-gamma-glutamyl-meso-2,6-diaminopimelate + Orthophosphate  (cytosol)
   Genes: Asuc_1937

212. UDP-N-acetylmuramoyl-L-alanyl-D-glutamyl-meso-2,6-diaminoheptanedioate:D-alanyl-D-alanine ligase(ADP-forming) (UGMDDS), EC 6.3.2.10
   D-Alanyl-D-alanine + UDP-N-acetylmuramoyl-L-alanyl-D-gamma-glutamyl-meso-2,6-diaminopimelate + ATP -> UDP-N-acetylmuramoyl-L-alanyl-D-glutamyl-6-carboxy-L-lysyl-D-alanyl-D-alanine + ADP + Orthophosphate  (cytosol)
   Genes: Asuc_1936

213. UDP-N-acetylmuramoyl-L-alanyl-gamma-D-glutamyl-meso-2,6-diaminopimeloyl-D-alanyl-D-alanine:undecaprenyl-phosphate phospho-N-acetylmuramoyl-pentapeptide-transferase (PAPPT3), EC 2.7.8.13
   di-trans,poly-cis-Undecaprenyl phosphate + UDP-N-acetylmuramoyl-L-alanyl-D-glutamyl-6-carboxy-L-lysyl-D-alanyl-D-alanine <-> Undecaprenyl-diphospho-N-acetylmuramoyl-L-alanyl-D-glutamyl-meso-2,6-diaminopimeloyl-D-alanyl-D-alanine + UMP  (cytosol)
   Genes: Asuc_1935

214. UDP-N-acetyl-D-glucosamine:undecaprenyl-diphospho-N-acetylmuramoyl-L-alanyl-gamma-D-glutamyl-meso-2,6-diaminopimeloyl-D-alanyl-D-alanine 4-beta-N-acetylglucosaminlytransferase (UAGPT3), EC 2.4.1.227
   Undecaprenyl-diphospho-N-acetylmuramoyl-L-alanyl-D-glutamyl-meso-2,6-diaminopimeloyl-D-alanyl-D-alanine + UDP-N-acetyl-alpha-D-glucosamine <-> UDP + Undecaprenyl-diphospho-N-acetylmuramoyl-(N-acetylglucosamine)-L-alanyl-D-glutamyl-meso-2,6-diaminopimeloyl-D-alanyl-D-alanine  (cytosol)
   Genes: Asuc_1932 or Asuc_0060

215. Murein polymerizing transglycosylase (MPTG)
   2 Undecaprenyl-diphospho-N-acetylmuramoyl-(N-acetylglucosamine)-L-alanyl-D-glutamyl-meso-2,6-diaminopimeloyl-D-alanyl-D-alanine -> Two linked disacharide pentapeptide murein units (uncrosslinked, middle of chain) + 2 H+ + 2 di-trans,poly-cis-Undecaprenyl diphosphate  (cytosol)
   Genes: ((((((Asuc_1028 or Asuc_1938) or Asuc_0700) or Asuc_0769) or Asuc_0808) or Asuc_1172) or Asuc_1456) or Asuc_0693

216. Murein D,D-carboxypeptidase (murein5p5p) (MDDCP3pp), EC 3.4.16.4
   Two linked disacharide pentapeptide murein units (uncrosslinked, middle of chain) + H2O -> Two linked disacharide pentapeptide and tetrapeptide murein units (uncrosslinked, middle of chain) + D-Alanine  (cytosol)
   Genes: ((((((Asuc_0700 or Asuc_0769) or Asuc_0808) or Asuc_1172) or Asuc_1456) or Asuc_0693) or Asuc_1323) or Asuc_1818

217. alanine racemase (ALAR), EC 5.1.1.1
   L-Alanine <-> D-Alanine  (cytosol)
   Genes: Asuc_1426

218. D-alanine:D-alanine ligase (ADP-forming) (ALAALAr), EC 6.3.2.4
   2 D-Alanine + ATP -> D-Alanyl-D-alanine + ADP + Orthophosphate  (cytosol)
   Genes: Asuc_1930

219. UDP-N-acetylmuramoyl-L-alanyl-D-glutamyl-L-lysine:alanyl-D-alanine ligase (ADP-forming) (UGGLDS), EC 6.3.2.10
   UDP-N-acetylmuramoyl-L-alanyl-gamma-D-glutamyl-L-lysine + D-Alanyl-D-alanine + ATP -> UDPMurAc(oyl-L-Ala-D-gamma-Glu-L-Lys-D-Ala-D-Ala) + ADP + Orthophosphate  (cytosol)
   Genes: Asuc_1936

220. UDPMurAc(oyl-L-Ala-D-gamma-Glu-L-Lys-D-Ala-D-Ala):undecaprenyl-phosphate phospho-N-acetylmuramoyl-pentapeptide-transferase (PAPPT2), EC 2.7.8.13
   UDPMurAc(oyl-L-Ala-D-gamma-Glu-L-Lys-D-Ala-D-Ala) + di-trans,poly-cis-Undecaprenyl phosphate <-> MurAc(oyl-L-Ala-D-gamma-Glu-L-Lys-D-Ala-D-Ala)-diphospho-undecaprenol + UMP  (cytosol)
   Genes: Asuc_1935

221. UDP-N-acetyl-D-glucosamine:N-acetyl-alpha-D-muramyl(oyl-L-Ala-gamma-D-Glu-L-Lys-D-Ala-D-Ala)-diphosphoundecaprenol 4-beta-N-acetylglucosaminlytransferase (UAGPT2), EC 2.4.1.227
   MurAc(oyl-L-Ala-D-gamma-Glu-L-Lys-D-Ala-D-Ala)-diphospho-undecaprenol + UDP-N-acetyl-alpha-D-glucosamine <-> Undecaprenyl-diphospho-N-acetylmuramoyl-(N-acetylglucosamine)-L-alanyl-gamma-D-glutamyl-L-lysyl-D-alanyl-D-alanine + UDP  (cytosol)
   Genes: Asuc_1932 or Asuc_0060

222. Uridine 5'-monophosphate phosphohydrolase (NTD2), EC 3.1.3.5
   H2O + UMP -> Uridine + Orthophosphate  (cytosol)
   Genes: Asuc_1925 or Asuc_0562

223. ATP:uridine 5'-phosphotransferase (URIK1), EC 2.7.1.48
   Uridine + ATP -> ADP + UMP  (cytosol)
   Genes: Asuc_0871

224. UDP-N-acetyl-D-glucosamine:undecaprenyl-phosphate N-acetyl-D-glucosamine phosphotransferase (ACGAMT), EC 2.7.8.33
   di-trans,poly-cis-Undecaprenyl phosphate + UDP-N-acetyl-alpha-D-glucosamine <-> N-Acetyl-D-glucosaminyldiphosphoundecaprenol + UMP  (cytosol)
   Genes: Asuc_1760

225. UDP-alpha-D-galactose:undecaprenyl-phosphate galactose phosphotransferase (UPGALPT), EC 2.7.8.6
   di-trans,poly-cis-Undecaprenyl phosphate + UDP-alpha-D-galactose <-> alpha-D-Galactosyl-diphosphoundecaprenol + UMP  (cytosol)
   Genes: Asuc_0822

226. ATP:UMP phosphotransferase (UMPK), EC 2.7.4.22
   ATP + UMP -> ADP + UDP  (cytosol)
   Genes: Asuc_0655

227. GTP:uridine 5'-phosphotransferase (URIK2), EC 2.7.1.48
   GTP + Uridine -> GDP + UMP  (cytosol)
   Genes: Asuc_0871

228. Murein D,D-carboxypeptidase (murein5p4p) (MDDCP4pp), EC 3.4.16.4
   Two linked disacharide pentapeptide and tetrapeptide murein units (uncrosslinked, middle of chain) + H2O -> D-Alanine + Two linked disacharide tetrapeptide murein units (uncrosslinked, middle of chain)  (cytosol)
   Genes: ((((((Asuc_0700 or Asuc_0769) or Asuc_0808) or Asuc_1172) or Asuc_1456) or Asuc_0693) or Asuc_1323) or Asuc_1818

229. PEPTIDO
   0.02415 Two disacharide linked murein units, tripeptide crosslinked tetrapeptide (A2pm->D-ala) (middle of chain) + 0.02686 Three disacharide linked murein units (tetrapeptide crosslinked tetrapeptide (A2pm->D-ala) & tetrapeptide corsslinked tetrapeptide (A2pm->D-ala)) (middle of chain) + 0.21477 Two linked disacharide tetrapeptide murein units (uncrosslinked, middle of chain) + 0.21745 Two disacharide linked murein units, tetrapeptide corsslinked tetrapeptide (A2pm->D-ala) (middle of chain) + 0.0022 di-trans,poly-cis-Undecaprenyl diphosphate + 0.05368 Two linked disacharide tripeptide murein units (uncrosslinked, middle of chain) -> PEPTIDO  (cytosol)

230. Murein L,D-carboxypeptidase (murein4p4p) (MLDCP1Bpp), EC 3.4.17.13
   H2O + Two linked disacharide tetrapeptide murein units (uncrosslinked, middle of chain) -> D-Alanine + Two linked disacharide tetrapeptide and tripeptide murein units (uncrosslinked, middle of chain)  (cytosol)
   Genes: (Asuc_0495 or Asuc_0967) or Asuc_1417

231. Murein L,D-carboxypeptidase (murein4p3p) (MLDCP2Bpp), EC 3.4.17.13
   Two linked disacharide tetrapeptide and tripeptide murein units (uncrosslinked, middle of chain) + H2O -> D-Alanine + Two linked disacharide tripeptide murein units (uncrosslinked, middle of chain)  (cytosol)
   Genes: (Asuc_0495 or Asuc_0967) or Asuc_1417

232. Murein crosslinking transpeptidase 1A:(A2pm->D-ala) (MCTP1App)
   Two linked disacharide pentapeptide murein units (uncrosslinked, middle of chain) -> D-Alanine + Two disacharide linked murein units, pentapeptide crosslinked tetrapeptide (A2pm->D-ala) (middle of chain)  (cytosol)
   Genes: ((((Asuc_0700 or Asuc_0769) or Asuc_0808) or Asuc_1172) or Asuc_1456) or Asuc_0693

233. Murein D,D-carboxypeptidase (murein5px4p) (MDDCP1pp), EC 3.4.16.4
   Two disacharide linked murein units, pentapeptide crosslinked tetrapeptide (A2pm->D-ala) (middle of chain) + H2O -> D-Alanine + Two disacharide linked murein units, tetrapeptide corsslinked tetrapeptide (A2pm->D-ala) (middle of chain)  (cytosol)
   Genes: ((((((Asuc_0700 or Asuc_0769) or Asuc_0808) or Asuc_1172) or Asuc_1456) or Asuc_0693) or Asuc_1323) or Asuc_1818

234. Murein L,D-carboxypeptidase (murein5px4p) (MLDCP1App), EC 3.4.17.13
   Two disacharide linked murein units, pentapeptide crosslinked tetrapeptide (A2pm->D-ala) (middle of chain) + H2O -> Two disacharide linked murein units, tripeptide crosslinked tetrapeptide (A2pm->D-ala) (middle of chain) + D-Alanyl-D-alanine  (cytosol)
   Genes: (Asuc_0495 or Asuc_0967) or Asuc_1417